MNXR147794: ATP:acylglycerol 3-phosphotransferase

Reaction: ATP (MNXM3) + 1-Acylglycerol (MNXM733607) = ADP (MNXM40333) + a 1-acyl-sn-glycero-3-phosphate (MNXM728506)
Not balanced or not checked.
EC numbers: 2.7.1.94 (acylglycerol kinase)

The same reaction in each source database:
- KEGG R02757 (ATP:acylglycerol 3-phosphotransferase): ATP + 1-Acylglycerol <=> ADP + 1-Acyl-sn-glycerol 3-phosphate
- MetaCyc ACYLGLYCEROL-KINASE-RXN: a 1-monoglyceride + ATP = a 2-lysophosphatidate + ADP + H+
